Caption: Multistep pathway in the pathogenesis of intestinal-type gastric cancer (Correa pathway).
Paper: Role of digital chromoendoscopy and confocal laser endomicroscopy for gastric intestinal metaplasia and cancer surveillance. Rapat Pittayanon, et al. World J Gastrointest Endosc. 2012 Oct 16;4(10):472-478. PMC3506957, F1
Pathway figure: Multistep pathway in the pathogenesis of intestinal-type gastric cancer (Correa pathway)
